Organism: Levilactobacillus brevis (strain ATCC 367 / BCRC 12310 / CIP 105137 / JCM 1170 / LMG 11437 / NCIMB 947 / NCTC 947) (Lactobacillus brevis)

Member: tRNA (guanine-N(7)-)-methyltransferase, gene trmB (LVIS_1478), UniProt Q03QE7, EC 2.1.1.33
  guanosine(46) in tRNA + S-adenosyl-L-methionine = N(7)-methylguanosine(46) in tRNA + S-adenosyl-L-homocysteine [RHEA:42708]
  Evidence for the pathway: by sequence model

Pathway: N(7)-methylguanine-tRNA biosynthesis (trna modification) in Levilactobacillus brevis (strain ATCC 367 / BCRC 12310 / CIP 105137 / JCM 1170 / LMG 11437 / NCIMB 947 / NCTC 947) (Lactobacillus brevis).
